EC 2.1.1.B140: tRNAHis-specific 5'-phosphate monomethyltransferase (BRENDA)
Synonyms: BCDIN3D, tRNAHis-specific 5'-monomethylphosphate capping enzyme

Protein in Homo sapiens: BCDIN3D (Q7Z5W3) [Liu 2020]
Natural substrates and products in Homo sapiens: tRNAHis + S-adenosyl-L-methionine -> methylated tRNAHis + S-adenosyl-L-homocysteine [Liu 2020]
Substrates and products in Homo sapiens: the enzyme cannot methylate a tRNAHis mutant with a 5'-triphosphate group at its 5'-end in vitro [Liu 2020]
Metals and ions in Homo sapiens: Mg2+ (5 mM used in assay conditions) [Liu 2020]
Localisation in Homo sapiens: cytoplasm [Liu 2020]
Variants in Homo sapiens: D110A (the mutant shows severely reduced activity compared to the wild type enzyme) [Liu 2020]; D135A (the mutant shows severely reduced activity compared to the wild type enzyme) [Liu 2020]; D72A (the mutant shows severely reduced activity compared to the wild type enzyme) [Liu 2020]; D72A/G74A (the mutant shows severely reduced activity compared to the wild type enzyme) [Liu 2020]; F136G (the mutant shows severely reduced activity compared to the wild type enzyme) [Liu 2020]; F40A (inactive) [Liu 2020]; G74A (the mutant shows severely reduced activity compared to the wild type enzyme) [Liu 2020]; I111G (the mutant shows severely reduced activity compared to the wild type enzyme) [Liu 2020]; I166G (the mutant shows severely reduced activity compared to the wild type enzyme) [Liu 2020]; K201A (the mutant shows severely reduced activity compared to the wild type enzyme) [Liu 2020]; N76A (the mutant shows severely reduced activity compared to the wild type enzyme) [Liu 2020]; Q198A (the mutant shows severely reduced activity compared to the wild type enzyme) [Liu 2020]; R118A (the mutant shows reduced activity compared to the wild type enzyme) [Liu 2020]; R204A (the mutant shows severely reduced activity compared to the wild type enzyme) [Liu 2020]; R208A (the mutant shows severely reduced activity compared to the wild type enzyme) [Liu 2020]; R208A/R209A (the mutant shows severely reduced activity compared to the wild type enzyme) [Liu 2020]; R211A (the mutant shows severely reduced activity compared to the wild type enzyme) [Liu 2020]; R211A/R212A (inactive) [Liu 2020]; R212A (the mutant shows severely reduced activity compared to the wild type enzyme) [Liu 2020]; R257A (the mutant shows severely reduced activity compared to the wild type enzyme) [Liu 2020]; R46A (the mutant shows severely reduced activity compared to the wild type enzyme) [Liu 2020]; S165A (the mutant shows severely reduced activity compared to the wild type enzyme) [Liu 2020]; W169F (the mutant shows severely reduced activity compared to the wild type enzyme) [Liu 2020]; Y37A (the mutant shows severely reduced activity compared to the wild type enzyme) [Liu 2020]; Y37F (inactive) [Liu 2020]
Crystal structure in Homo sapiens: sitting drop vapor diffusion method, using 20% (w/v) PEG 3350 and 200 mM CaCl2 [Liu 2020]
Cloning in Homo sapiens: expressed in Escherichia coli BL21(DE3) cells [Liu 2020]
Purification in Homo sapiens: Ni-NTA agarose column chromatography, HiTrap heparin column chromatography, and Superdex 200 gel filtration [Liu 2020]
Names used in Homo sapiens: BCDIN3D [Liu 2020]; tRNAHis-specific 5'-monomethylphosphate capping enzyme [Liu 2020]

References:
[Liu 2020] Liu, Y.; Martinez, A.; Yamashita, S.; Tomita, K. Crystal structure of human cytoplasmic tRNAHis-specific 5'-monomethylphosphate capping enzyme (2020), Nucleic Acids Res., 48, 1572-1582 .